Category: Basal body;Cytokinetic bridge
Organism: Homo sapiens
Source: HPA subcellular, additional location

Members (4):
1. AIDA, IGBP1, IGBP1C, PIK3R4